alkylhydroperoxide reductase C (PA3529); also called tsaA

Organism: Pseudomonas aeruginosa PAO1
Location: Periplasmic
General function: oxidation-reduction process
Specific function: peroxiredoxin activity, antioxidant activity, alkyl hydroperoxide reductase activity, oxidoreductase activity

Reactions:
luteolin 7-O-β-D-diglucuronide + Hydrogen peroxide => a-radical-of-luteolin-7-iOi-diglucuronid + Water
RH + Alkyl-Hydro-Peroxides => Alcohols

Gene Ontology:
Function: peroxiredoxin activity; antioxidant activity; alkyl hydroperoxide reductase activity; oxidoreductase activity
Process: oxidation-reduction process